Enzyme: geranylfarnesylglycerol-phosphate geranylfarnesyltransferase
EC 2.5.1.156
Class: Transferases > Transferring alkyl or aryl groups, other than methyl groups > Transferring alkyl or aryl groups, other than methyl groups (only sub-subclass identified to date)
Systematic name: all-trans-pentaprenyl diphosphate:sn-3-O-(pentaprenyl)glycerol 1-phosphate pentaprenyltransferase
Also called: DGFGP synthase; 2,3-bis-O-(farnesylgeranyl)-sn-glycerol 1-phosphate synthase; 2,3-di-O-farnesylgeranylglyceryl synthase

## Reaction
all-trans-pentaprenyl diphosphate + sn-3-O-(farnesylgeranyl)glycerol 1-phosphate = 2,3-bis-O-(geranylfarnesyl)-sn-glycerol 1-phosphate + diphosphate

## Reactions in KEGG
all-trans-Pentaprenyl diphosphate + sn-3-O-(Farnesylgeranyl)glycerol 1-phosphate <=> 2,3-Bis-O-(geranylfarnesyl)-sn-glycerol 1-phosphate + Diphosphate (R13007)

## Substrates
all-trans-pentaprenyl diphosphate; sn-3-O-(farnesylgeranyl)glycerol 1-phosphate

## Products
2,3-bis-O-(geranylfarnesyl)-sn-glycerol 1-phosphate; diphosphate

## Comment
The enzyme, characterized from the archaeon Aeropyrum pernix, carries out the second prenyltransfer reaction involved in the formation of C25,C25 membrane diether-lipids in some archaea. Requires a divalent metal cation, such as Mg2+. The enzyme cannot accept sn-3-(O-geranylgeranyl)glycerol 1-phosphate as the prenyl donor. cf. EC 2.5.1.42, geranylgeranylglycerol-phosphate geranylgeranyltransferase.

## Orthologs
geranylfarnesylglycerol-phosphate geranylfarnesyltransferase (K25921)

## History
EC 2.5.1.156 created 2022

## References
Yoshida R et al. Biosynthetic machinery for C25,C25-diether archaeal lipids from the hyperthermophilic archaeon Aeropyrum pernix. Biochem Biophys Res Commun 497:87-92 (2018) PMID:29427665
